putative membrane protein
KEGG ortholog K02351

[Functional classification]
KEGG Orthology (KO) > Not Included in Pathway or Brite > Poorly characterized > General function prediction only

[Cross-references]
COG: COG3336
